Organism: Homo sapiens

Regulation collected from pathway and interaction resources:
1. RIMS1 (Regulating synaptic membrane exocytosis protein 1) acts on [this gene product] [CellTalkDB, Fantom5, STRING, Wang, iTALK; PMID 32196115]

Intercellular roles and location: cell surface, intracellular, transmembrane, transporter

Target: SLC18A3
Identifier: Q16572
Protein name: Vesicular acetylcholine transporter